RVB1 (SGD:S000002598)
Organism: Saccharomyces cerevisiae S288C
Type: Gene Ontology causal activity model

Annotated activities:
- RVB1 has 5'-3' DNA helicase activity [direct assay: PMID 18234224]
- RVB1 acts in chromatin remodeling [physical interaction: PMID 14690608]
- RVB1 acts in regulation of transcription by RNA polymerase II [mutant phenotype: PMID 11278922]
- RVB1 acts in box C/D snoRNP assembly [mutant phenotype: PMID 18268103]
Other statements:
- RVB1 (contributes to 3'-5' DNA helicase activity) [direct assay: PMID 10952318]
- RVB1 (located in nucleus) [direct assay: PMID 10684247]
- RVB1 (part of Ino80 complex) [physical interaction: PMID 10952318]
- RVB1 (part of R2TP complex) [physical interaction: PMID 18268103]
- RVB1 (part of Swr1 complex) [physical interaction: PMID 14645854]